Indican
Homo sapiens, Comparative Toxicogenomics Database, MeSH D007200

Indican results in increased expression of mRNA:
- CYP1A1, CYP1A2, CYP1B1, UGT1A1, UGT1A6 (PMID 20000589)
- CCL2, ICAM1, VCAM1 (PMID 22056374)
- NPPA, NPPB (PMID 38670245)
- AHR (PMID 21493753)
- F2RL1 (PMID 32757783)
- NOX4 (PMID 23325087)

Indican results in increased expression of protein:
- CCL2, ICAM1, VCAM1 (PMID 22056374)
- AHRR, PTGS2 (PMID 38670245)
- JUN, RELA (PMID 39105397)
- CDKN1A (PMID 29734669)
- F2RL1 (PMID 32757783)

Indican results in decreased expression of mRNA:
- CYP7A1, SLC10A1, SLCO1B3 (PMID 30639138)
- KL (PMID 21389697)

Indican results in decreased expression of protein:
- KL (PMID 21389697)
- RGN (PMID 29734669)

Indican results in increased localization of protein:
- AHR (PMID 38670245)

Indican results in increased phosphorylation of protein:
- MAPK1 (PMID 38670245)

Interactions in context:
- Indican inhibits the reaction [ABCC4 protein results in increased export of Methotrexate] (PMID 21483698)
- Indican inhibits the reaction [ABCG2 protein results in increased export of estrone sulfate] (PMID 21483698)
- AHR protein promotes the reaction [Indican results in increased expression of NPPA mRNA] (PMID 38670245)
- AHR protein promotes the reaction [Indican results in increased expression of NPPB mRNA] (PMID 38670245)
- Flavones inhibits the reaction [Indican results in increased activity of AHR protein] (PMID 20000589)
- Indican binds to and results in increased activity of AHR protein (PMID 20000589)
- N-(2-(3H-indol-3-yl)ethyl)-9-isopropyl-2-(5-methyl-3-pyridyl)purin-6-amine inhibits the reaction [Indican results in increased expression of AHR mRNA] (PMID 21493753)
- HMOX1 protein affects the reaction [Luteolin inhibits the reaction [Indican results in increased expression of CCL2 protein]] (PMID 39105397)
- Luteolin inhibits the reaction [Indican results in increased expression of CCL2 mRNA] (PMID 39105397)
- Luteolin inhibits the reaction [Indican results in increased expression of CCL2 protein] (PMID 39105397)
- Melatonin inhibits the reaction [Indican results in increased expression of CDKN1A protein] (PMID 29734669)
- Melatonin promotes the reaction [Pioglitazone inhibits the reaction [Indican results in increased expression of CDKN1A protein]] (PMID 29734669)
- Pioglitazone inhibits the reaction [Indican results in increased expression of CDKN1A protein] (PMID 29734669)
- Pioglitazone promotes the reaction [Melatonin inhibits the reaction [Indican results in increased expression of CDKN1A protein]] (PMID 29734669)
- PRNP protein promotes the reaction [Melatonin promotes the reaction [Pioglitazone inhibits the reaction [Indican results in increased expression of CDKN1A protein]]] (PMID 29734669)
- PRNP protein promotes the reaction [Pioglitazone promotes the reaction [Melatonin inhibits the reaction [Indican results in increased expression of CDKN1A protein]]] (PMID 29734669)
- Indican results in increased expression of and results in increased activity of CYP1A1 protein (PMID 38670245)
- Indican results in increased expression of and results in increased activity of CYP1A2 protein (PMID 38670245)
- Indican inhibits the reaction [cobaltous chloride affects the localization of EPAS1 protein] (PMID 21863063)
- Indican inhibits the reaction [cobaltous chloride results in increased expression of EPO mRNA] (PMID 21863063)
- Indican inhibits the reaction [Oxygen deficiency results in increased expression of EPO mRNA] (PMID 21863063)
- Trypsin Inhibitors inhibits the reaction [Indican results in increased expression of F2RL1 mRNA] (PMID 32757783)
- Trypsin Inhibitors inhibits the reaction [Indican results in increased expression of F2RL1 protein] (PMID 32757783)
- Indican inhibits the reaction [cobaltous chloride affects the localization of HIF1A protein] (PMID 21863063)
- HMOX1 protein affects the reaction [Luteolin inhibits the reaction [Indican results in increased expression of ICAM1 protein]] (PMID 39105397)
- [Indican co-treated with Luteolin] results in increased expression of HMOX1 protein (PMID 39105397)
- HMOX2 protein affects the reaction [Luteolin inhibits the reaction [Indican results in increased expression of JUN protein]] (PMID 39105397)
- HMOX2 protein affects the reaction [Luteolin inhibits the reaction [Indican results in increased expression of RELA protein]] (PMID 39105397)
- KL protein inhibits the reaction [Indican results in increased expression of ICAM1 protein] (PMID 33458837)
- Luteolin inhibits the reaction [Indican results in increased expression of ICAM1 mRNA] (PMID 39105397)
- Luteolin inhibits the reaction [Indican results in increased expression of ICAM1 protein] (PMID 39105397)
- Acetylcysteine inhibits the reaction [Indican results in increased expression of JUN protein] (PMID 39105397)
- Luteolin inhibits the reaction [Indican results in increased expression of JUN protein] (PMID 39105397)
- Acetylcysteine inhibits the reaction [Indican results in decreased expression of KL mRNA] (PMID 21389697)
- Acetylcysteine inhibits the reaction [Indican results in decreased expression of KL protein] (PMID 21389697)
- isohelenin inhibits the reaction [Indican results in decreased expression of KL mRNA] (PMID 21389697)
- isohelenin inhibits the reaction [Indican results in decreased expression of KL protein] (PMID 21389697)
- KL protein inhibits the reaction [Indican results in increased expression of VCAM1 protein] (PMID 33458837)
- pyrrolidine dithiocarbamic acid inhibits the reaction [Indican results in decreased expression of KL mRNA] (PMID 21389697)
- pyrrolidine dithiocarbamic acid inhibits the reaction [Indican results in decreased expression of KL protein] (PMID 21389697)
- 2-methyl-2H-pyrazole-3-carboxylic acid (2-methyl-4-o-tolylazophenyl)amide inhibits the reaction [Indican results in increased phosphorylation of MAPK1 protein] (PMID 38670245)
- Acetylcysteine inhibits the reaction [Indican results in increased phosphorylation of MAPK1 protein] (PMID 38670245)
- alizarin inhibits the reaction [Indican results in increased phosphorylation of MAPK1 protein] (PMID 38670245)
- PRNP protein promotes the reaction [Melatonin promotes the reaction [Pioglitazone inhibits the reaction [Indican results in decreased expression of RGN protein]]] (PMID 29734669)
- PRNP protein promotes the reaction [Pioglitazone promotes the reaction [Melatonin inhibits the reaction [Indican results in decreased expression of RGN protein]]] (PMID 29734669)
- Acetylcysteine inhibits the reaction [Indican results in increased expression of RELA protein] (PMID 39105397)
- Luteolin inhibits the reaction [Indican results in increased expression of RELA protein] (PMID 39105397)
- Melatonin inhibits the reaction [Indican results in decreased expression of RGN protein] (PMID 29734669)
- Melatonin promotes the reaction [Pioglitazone inhibits the reaction [Indican results in decreased expression of RGN protein]] (PMID 29734669)
- Pioglitazone inhibits the reaction [Indican results in decreased expression of RGN protein] (PMID 29734669)
- Pioglitazone promotes the reaction [Melatonin inhibits the reaction [Indican results in decreased expression of RGN protein]] (PMID 29734669)
- [Lansoprazole results in decreased activity of SLC22A8 protein] which results in decreased uptake of Indican (PMID 36243147)
- [Omeprazole results in decreased activity of SLC22A8 protein] which results in decreased uptake of Indican (PMID 36243147)
- [Pantoprazole results in decreased activity of SLC22A8 protein] which results in decreased uptake of Indican (PMID 36243147)
- Indican promotes the reaction [SLCO3A1 protein results in increased uptake of simvastatin acid] (PMID 28887287)

Effects on cell and tissue processes:
- acetovanillone inhibits the reaction [Indican results in increased aerobic respiration], in Kidney Tubules, Proximal, Cells, Cultured (PMID 20519374)
- Indican results in increased aerobic respiration, in Kidney Tubules, Proximal, Cells, Cultured (PMID 20519374)
- Ouabain inhibits the reaction [Indican results in increased aerobic respiration], in Kidney Tubules, Proximal, Cells, Cultured (PMID 20519374)
- Indican results in decreased ATP biosynthetic process, in Hepatocytes, Cells, Cultured (PMID 30639138)
- Indican results in decreased cell growth, in Hepatocytes, Cells, Cultured (PMID 30639138)
- Indican results in decreased cellular metabolic process, in Endothelial Cells, Cell Line (PMID 39105397)
- [[Polystyrenes results in increased abundance of Microplastics] which affects metabolic process] which results in increased abundance of Indican, in Liver, Epithelial Cells, Cell Line, Transformed (PMID 38065500)
- Indican results in increased negative regulation of cell growth, in Umbilical Cord (PMID 33458837)
- [KL protein results in increased phosphorylation of PRKAA1 protein] inhibits the reaction [Indican results in increased negative regulation of cell growth], in Umbilical Cord (PMID 33458837)
- Indican results in increased negative regulation of cell population proliferation, in Mesenchymal Stem Cells, Cells, Cultured (PMID 29734669)
- Melatonin inhibits the reaction [Indican results in increased negative regulation of cell population proliferation], in Mesenchymal Stem Cells, Cells, Cultured (PMID 29734669)
- Melatonin promotes the reaction [Pioglitazone inhibits the reaction [Indican results in increased negative regulation of cell population proliferation]], in Mesenchymal Stem Cells, Cells, Cultured (PMID 29734669)
- Pioglitazone inhibits the reaction [Indican results in increased negative regulation of cell population proliferation], in Mesenchymal Stem Cells, Cells, Cultured (PMID 29734669)
- Pioglitazone promotes the reaction [Melatonin inhibits the reaction [Indican results in increased negative regulation of cell population proliferation]], in Mesenchymal Stem Cells, Cells, Cultured (PMID 29734669)
- PRNP protein promotes the reaction [Melatonin promotes the reaction [Pioglitazone inhibits the reaction [Indican results in increased negative regulation of cell population proliferation]]], in Mesenchymal Stem Cells, Cells, Cultured (PMID 29734669)
- PRNP protein promotes the reaction [Pioglitazone promotes the reaction [Melatonin inhibits the reaction [Indican results in increased negative regulation of cell population proliferation]]], in Mesenchymal Stem Cells, Cells, Cultured (PMID 29734669)
- Indican results in increased peptidase activity, in Epidermis, Keratinocytes, Cells, Cultured (PMID 32757783)
- Indican results in increased positive regulation of apoptotic process, in Umbilical Cord (PMID 33458837)
- KL protein inhibits the reaction [Indican results in increased positive regulation of apoptotic process], in Umbilical Cord (PMID 33458837)
- [KL protein results in increased phosphorylation of PRKAA1 protein] inhibits the reaction [Indican results in increased positive regulation of apoptotic process], in Umbilical Cord (PMID 33458837)
- Indican results in increased positive regulation of cell death, in Hep G2 Cells (PMID 21863063)
- Indican results in increased positive regulation of cellular senescence, in Mesenchymal Stem Cells, Cells, Cultured (PMID 29734669)
- Melatonin inhibits the reaction [Indican results in increased positive regulation of cellular senescence], in Mesenchymal Stem Cells, Cells, Cultured (PMID 29734669)
- [Melatonin results in increased susceptibility to Pioglitazone] inhibits the reaction [Indican results in increased positive regulation of cellular senescence], in Mesenchymal Stem Cells, Cells, Cultured (PMID 29734669)
- Pioglitazone promotes the reaction [Melatonin inhibits the reaction [Indican results in increased positive regulation of cellular senescence]], in Mesenchymal Stem Cells, Cells, Cultured (PMID 29734669)
- PRNP protein promotes the reaction [[Melatonin results in increased susceptibility to Pioglitazone] inhibits the reaction [Indican results in increased positive regulation of cellular senescence]], in Mesenchymal Stem Cells, Cells, Cultured (PMID 29734669)
- PRNP protein promotes the reaction [Pioglitazone promotes the reaction [Melatonin inhibits the reaction [Indican results in increased positive regulation of cellular senescence]]], in Mesenchymal Stem Cells, Cells, Cultured (PMID 29734669)
- Indican results in increased positive regulation of endoplasmic reticulum stress-induced intrinsic apoptotic signaling pathway, in Umbilical Cord (PMID 33458837)
- KL protein inhibits the reaction [Indican results in increased positive regulation of endoplasmic reticulum stress-induced intrinsic apoptotic signaling pathway], in Umbilical Cord (PMID 33458837)
- [KL protein results in increased phosphorylation of PRKAA1 protein] inhibits the reaction [Indican results in increased positive regulation of endoplasmic reticulum stress-induced intrinsic apoptotic signaling pathway], in Umbilical Cord (PMID 33458837)
- Indican results in increased positive regulation of NF-kappaB transcription factor activity, in Kidney Tubules, Proximal (PMID 21389697)
- 2-methyl-2H-pyrazole-3-carboxylic acid (2-methyl-4-o-tolylazophenyl)amide inhibits the reaction [Indican results in increased positive regulation of reactive oxygen species biosynthetic process], in Myocytes, Cardiac, Cell Line (PMID 38670245)
- alizarin inhibits the reaction [Indican results in increased positive regulation of reactive oxygen species biosynthetic process], in Myocytes, Cardiac, Cell Line (PMID 38670245)
- Indican results in increased positive regulation of reactive oxygen species biosynthetic process, in Kidney Tubules, Proximal, Cell Line (PMID 21389697, 23325087)
- Indican results in increased positive regulation of reactive oxygen species biosynthetic process, in Myocytes, Cardiac, Cell Line (PMID 38670245)
- Indican results in increased reactive oxygen species biosynthetic process, in Heart Ventricles, Myocytes, Cardiac, Cells, Cultured (PMID 28887287)
- simvastatin acid inhibits the reaction [Indican results in increased reactive oxygen species biosynthetic process], in Heart Ventricles, Myocytes, Cardiac, Cells, Cultured (PMID 28887287)
- HMOX1 protein affects the reaction [Luteolin inhibits the reaction [[Indican results in increased reactive oxygen species metabolic process] which results in increased abundance of Reactive Oxygen Species]], in Endothelial Cells, Cell Line (PMID 39105397)
- Indican results in increased reactive oxygen species metabolic process, in Endothelial Cells, Cell Line (PMID 39105397)
- [Indican results in increased reactive oxygen species metabolic process] which results in increased abundance of Reactive Oxygen Species, in Endothelial Cells, Cell Line (PMID 39105397)
- Luteolin inhibits the reaction [[Indican results in increased reactive oxygen species metabolic process] which results in increased abundance of Reactive Oxygen Species], in Endothelial Cells, Cell Line (PMID 39105397)
- Indican results in decreased regulation of mitochondrial membrane potential, in Hepatocytes, Cells, Cultured (PMID 30639138)
